corticosterone + NADPH + H(+) = 5beta-dihydrocorticosterone + NADP(+)
Rhea reaction RHEA:46664

Participants:
- corticosterone: CHEBI:16827; formula C21H30O4, charge 0; SMILES C[C@]12C[C@H](O)[C@H]3[C@@H](CCC4=CC(=O)CC[C@@]43C)[C@@H]1CC[C@@H]2C(=O)CO
- NADPH [NADPH(4−)]: CHEBI:57783; formula C21H26N7O17P3, charge -4; SMILES NC(=O)C1=CN([C@@H]2O[C@H](COP(=O)([O-])OP(=O)([O-])OC[C@H]3O[C@@H](n4cnc5c(N)ncnc54)[C@H](OP(=O)([O-])[O-])[C@@H]3O)[C@@H](O)[C@H]2O)C=CC1
- H(+) [hydron]: CHEBI:15378; formula H, charge 1; SMILES [H+]
- 5beta-dihydrocorticosterone [5β-dihydrocorticosterone]: CHEBI:86381; formula C21H32O4, charge 0; SMILES C[C@]12CCC(=O)C[C@H]1CC[C@@H]1[C@@H]2[C@@H](O)C[C@]2(C)[C@@H](C(=O)CO)CC[C@@H]12
- NADP(+) [NADP(3−)]: CHEBI:58349; formula C21H25N7O17P3, charge -3; SMILES NC(=O)c1ccc[n+]([C@@H]2O[C@H](COP(=O)([O-])OP(=O)([O-])OC[C@H]3O[C@@H](n4cnc5c(N)ncnc54)[C@H](OP(=O)([O-])[O-])[C@@H]3O)[C@@H](O)[C@H]2O)c1
Reaction SMILES (left to right): [H][C@@]12CC[C@]([H])(C(=O)CO)[C@@]1(C)C[C@H](O)[C@@]1([H])[C@@]2([H])CCC2=CC(=O)CC[C@@]21C.NC(=O)C1=CN([C@@H]2O[C@H](COP(=O)([O-])OP(=O)([O-])OC[C@H]3O[C@@H](N4C=NC5=C4N=CN=C5N)[C@H](OP(=O)([O-])[O-])[C@@H]3O)[C@@H](O)[C@H]2O)C=CC1.[H+]>>[H][C@]12CC[C@@]3([H])[C@]4([H])CC[C@]([H])(C(=O)CO)[C@@]4(C)C[C@H](O)[C@]3([H])[C@@]1(C)CCC(=O)C2.NC(=O)C1=CC=C[N+]([C@@H]2O[C@H](COP(=O)([O-])OP(=O)([O-])OC[C@H]3O[C@@H](N4C=NC5=C4N=CN=C5N)[C@H](OP(=O)([O-])[O-])[C@@H]3O)[C@@H](O)[C@H]2O)=C1
Status: approved, chemically balanced.
Gene Ontology function: GO:0047787 Delta4-3-oxosteroid 5beta-reductase activity
Specific form of: a 3-oxo-5beta-steroid + NADP(+) = a 3-oxo-Delta(4)-steroid + NADPH + H(+) (RHEA:54412)

Enzymes curated in Swiss-Prot (4 proteins, 4 organisms):
- Homo sapiens (Human): AKR1D1, Aldo-keto reductase family 1 member D1 (P51857; physiological direction left-to-right; experimental; PMID:21255593)
- Mus musculus (Mouse): Akr1d1, Aldo-keto reductase family 1 member D1 (Q8VCX1; physiological direction left-to-right; by similarity)
- Oryctolagus cuniculus (Rabbit): AKR1D1, Aldo-keto reductase family 1 member D1 (Q9TV64; physiological direction left-to-right; by similarity)
- Rattus norvegicus (Rat): Akr1d1, Aldo-keto reductase family 1 member D1 (P31210; physiological direction left-to-right; by similarity)

Literature: PMID:21255593
